Muscle KATP Channels: Recent Insights to Energy Sensing and Myoprotection
Muscle KATP Channels: Recent Insights to Energy Sensing and Myoprotection. Thomas P. Flagg, et al. Physiol Rev. ;90(3):799-829. PMC3125986, F3

The KATP channel determines, in part, the membrane potential of the smooth muscle cell and, hence, the contractile state. Vasoactive factors that inhibit KATP activity cause membrane depolarization, activation of voltage-dependent Ca2+-channels (VDCC), a rise in intracellular [Ca2+] and smooth muscle contraction. Conversely, factors that activate KATP prevent the depolarization-dependent rise in [Ca2+] and promote smooth muscle dilation. (A) Endogenous vasodilators, including epinephrine, adenosine, prostacyclin (PGl2), calcitonin-generated peptide (CGRP), and the vasoactive intestinal peptide (VIP), stimulate KATP activity through the classic G-protein (Gs)/adenylate cyclase (AC)/protein kinase A (PKA) signaling pathway. Serine/threonine phosphorylation at several key residue in SUR2B (Thr633, Ser1387, and Ser1465) is thought to underlie channel activation. Conversely, nitric oxide activates KATP through the protein kinase G (PKG) signaling pathway. Hypoxia and metabolic poisons (dinitrophenol and deoxygluxose) indirectly activate KATP by suppressing oxidative phosphorylation, resulting in a decrease in the ATP/ADP levels. The K+-channel opener drugs (KCOs) (eg. pinacidil and diazoxide) promote their anti-hypertensive effects by opening vascular smooth KATP channels via interaction with the SUR2B subunit. (B) Vasoconstrictor agonists that target VSM KATP to promote contraction include the neurotransmitter serotonin (5-HT), angiotensin-II, endothelin-I, and the pro-inflammatory histamine. Binding of vasoconstrictors to the G-protein receptor subtypes, Gi or Gq, indirectly activates the PKC-ε isoform. In turn, PKCε-mediated phosphorylation of a serine-rich motif in the C-terminus of Kir6.1 results in a decrease in the frequency of channel openings. Ca2+-activated calcineurin (phosphatase type 2B) inhibits VSM KATP although the mechanism is unclear. Sulfonylurea compounds (e.g glibenclamide) induce vasoconstriction by binding to the SUR2B subunit causing KATP channel closure.
